GALNT6 (Homo sapiens): relations recorded in Comparative Toxicogenomics Database
Pathway Commons computed the links between genes from records about chemicals. Many just mean that two genes share a chemical or a treatment in the cited papers.

GALNT6 has its expression controlled by NOG [PMID 27188386].
GALNT6 is affected by 2,3,7,8-tetrachlorodibenzodioxine [PMID 20106945, 21632981, 33387578]; 2-palmitoylglycerol [PMID 37199045]; Aflatoxin B2 alpha [PMID 30157460]; CGP 52608 [PMID 28238834]; afimoxifene [PMID 16849584]; aflatoxin B1 [PMID 27153756]; aldehyde [PMID 25014914]; all-trans-retinoic acid [PMID 23724009]; atrazine [PMID 22378314]; benzo[a]pyrene [PMID 22316170, 23735875, 27901495]; benzo[a]pyrene diol epoxide I [PMID 20382639]; bisphenol A [PMID 29275510, 30951980, 37611474]; butanal [PMID 26079696]; cadmium atom [PMID 31738976]; calcitriol [PMID 26485663]; cobalt dichloride [PMID 19320972]; dorsomorphin [PMID 27188386]; doxorubicin [PMID 29803840]; entinostat [PMID 26272509, 27188386]; fonofos [PMID 22847954]; lead(0) [PMID 19921347]; leflunomide [PMID 28988120]; methyl methanesulfonate [PMID 23649840]; nickel atom [PMID 24768652, 25583101]; ozone [PMID 35430440].
GALNT6 is affected by parathion [PMID 22847954]; pentanal [PMID 26079696]; perfluorooctanoic acid [PMID 36326898]; potassium chromate [PMID 22714537]; propanal [PMID 26079696]; sodium arsenite [PMID 28589171]; terbufos [PMID 22847954]; tert-butyl hydroperoxide [PMID 15336504]; urethane [PMID 28818685]; valproic acid [PMID 29154799].
GALNT6 is in a complex with RORA.